CBLC (Cas-Br-M (murine) ecotropic retroviral transforming sequence c)
Signalling relations curated in SPIKE. Organism: Homo sapiens.

- Member of: CBLs (family)
- Interacts with: CRK (IP) [PMID 16713569]; EGFR [PMID 10362357]; SPRY2 (IP) [PMID 16189514]; GRB2 (IP) [PMID 16189514]; UBE2L3 (Y2H) [PMID 19549727]; UBE2I (Y2H) [PMID 19549727]; ITCH [PMID 12226085]; UBE2R2 (Y2H) [PMID 19549727]; UBE2L6 (Y2H) [PMID 19549727]